cis-21-C38oyl-ACP (cpd16925) in ModelSEED biochemistry

formula C49H93N2O8PRS, charge -1, mass 901.0

Formed in:
- 7 NADH + 7 NADPH + 14 H+ + 7 Malonyl-acyl-carrierprotein- + cis-21-tetracosanoyl-ACP <=> 7 H2O + 7 NAD + 7 NADP + 7 CO2 + 7 ACP + cis-21-C38oyl-ACP (rxn13455)
Consumed in:
- NADPH + H+ + Malonyl-acyl-carrierprotein- + cis-21-C38oyl-ACP <=> H2O + NADP + CO2 + ACP + cis-21-cis-37--C38oyl-ACP (rxn13434)